Pathway: L-threonine degradation via oxydo-reductase pathway
Organism: Solibacter usitatus (strain Ellin6076)

Class: Amino-acid degradation

Sub-pathway: glycine from L-threonine
Step 1 of 2: L-threonine 3-dehydrogenase, gene tdh (Acid_0475), UniProt Q02BT1, EC 1.1.1.103
  L-threonine + NAD(+) = (2S)-2-amino-3-oxobutanoate + NADH + H(+) [RHEA:13161]
  Cofactors: Zn(2+)
  Location: Cytoplasm
  Evidence for the pathway: by sequence model
